Organism: Homo sapiens

Regulation collected from pathway and interaction resources:
PRKACA (cAMP-dependent protein kinase catalytic subunit alpha) inhibits [this gene product] [PhosphoSite, SIGNOR; PMID 27153535]
Phosphorylation at Ser528 by PRKACA [PhosphoSite, SIGNOR; PMID 27153535]
Binding partners, no direction known: AKTIP [HPRD, SPIKE; PMID 16169070, 16713569]; ARMCX3 [HPRD, SPIKE; PMID 16169070, 16713569]; ASCC2 [HPRD, SPIKE; PMID 16169070, 16713569]; BAG6 [HPRD, SPIKE; PMID 16169070, 16713569]; BMI1 [HINT, HPRD, Lit-BM-17, SPIKE; PMID 34316702, 16169070, 24457600, 17145710]; CCT5 [HPRD, SPIKE; PMID 16169070, 16713569]; CFAP263 [HPRD, SPIKE; PMID 16169070, 17145710]; CHD3 [HPRD, Lit-BM-17, SPIKE; PMID 15383276, 16169070, 16713569]; CSTF2 [HPRD, SPIKE; PMID 16169070, 16713569]; DISC1 [DIP, HINT, IntAct, Lit-BM-17, SPIKE; PMID 20880836, 14623284, 17043677, 17145710]; ECSIT [HPRD, SPIKE; PMID 16169070, 17145710]; FEZ1 [HPRD, SPIKE; PMID 15383276, 16713569]; FUBP1 [HPRD, SPIKE; PMID 11239393, 16713569]; HJURP [HPRD, SPIKE; PMID 16169070]; KDM1A [HPRD, Lit-BM-17, SPIKE; PMID 16169070, 16713569]; KIF22 [HPRD, SPIKE; PMID 16169070, 16713569]; LRIF1 [HPRD, SPIKE; PMID 15383276]; MRPL44 [HPRD, Lit-BM-17, SPIKE; PMID 16169070, 21900206, 16713569]; NDEL1 [DIP, IntAct, Lit-BM-17; PMID 20880836]; NDUFB9 [HPRD, SPIKE; PMID 16169070, 16713569]; NIPSNAP3A [HPRD, SPIKE; PMID 16169070, 16713569]; PFDN1 [HPRD, Lit-BM-17, SPIKE; PMID 16169070, 21900206, 16713569]; PIAS4 [HPRD, SPIKE; PMID 15383276, 16713569]; PLA2G15 [HPRD, SPIKE; PMID 16169070, 16713569]; PPOX [HPRD, SPIKE; PMID 16169070, 16713569]; PRRC2A [HPRD, SPIKE; PMID 14667819, 16713569]; RER1 [HPRD, SPIKE; PMID 16169070, 16713569]; SDHAF2 [HPRD, SPIKE; PMID 16169070]; SNAPIN [HPRD, SPIKE; PMID 16169070, 16713569]; SRRT [HPRD, SPIKE; PMID 16169070]
Binding partners, no direction known: STMN4 [HPRD, SPIKE; PMID 16169070, 16713569]; STX5 [HPRD, SPIKE; PMID 16169070, 16713569]; TXNDC9 [HPRD, SPIKE; PMID 16169070, 16713569]; UBQLN4 [HPRD, SPIKE; PMID 16713569]

Intercellular roles and location: intracellular, transmembrane

Target: IMMT
Identifier: Q16891
Protein name: MICOS complex subunit MIC60